Pathway: XMP biosynthesis via salvage pathway
Organism: Streptococcus pneumoniae (strain P1031)

Class: Purine metabolism

Sub-pathway: XMP from xanthine
Step 1 of 1: Xanthine phosphoribosyltransferase, gene xpt (SPP_1846), UniProt C1CMF7, EC 2.4.2.22
  XMP + diphosphate = xanthine + 5-phospho-alpha-D-ribose 1-diphosphate [RHEA:10800]
  Location: Cytoplasm
  Evidence for the pathway: by sequence model
